Organism: Homo sapiens

Regulation collected from pathway and interaction resources:
- [this gene product] ([this gene product]) acts on [this gene product] [HINT, iPTMnet; PMID 17925405, 26101569, 26598975, 26824386, 30699057, 33513288]
- PRKAA1+PRKAA2+PRKAB1+PRKAB2+PRKAG1+PRKAG2+PRKAG3 complex inhibits [this gene product] [SIGNOR; PMID 30420520]
- Signalling regulators without a cited paper, each activates [this gene product]: CSNK2A1 [PhosphoNetworks, Wang]
- Binding partners, no direction known: H3C13 [BioGRID, HINT; PMID 18079182, 18077460, 23349634]; HMGA2 [Lit-BM-17, SPIKE; PMID 16293633, 17145710]; MRPL38 [HINT, IntAct; PMID 33961781, 23455924]

Intercellular roles and location: intracellular, receptor

Target: PRMT6
Identifier: Q96LA8
Protein name: Protein arginine N-methyltransferase 6